fstl1b (ZFIN:ZDB-GENE-030131-3029)
Organism: Danio rerio
Type: Gene Ontology causal activity model

Annotated activities:
- fstl1b acts causally upstream of or within notochord development [PMID 18948415]
- fstl1b acts causally upstream of or within regulation of BMP signaling pathway [PMID 18948415]
- fstl1b acts causally upstream of or within dorsal/ventral pattern formation [PMID 16890217]
- fstl1b acts causally upstream of or within notochord cell differentiation [PMID 18948415]